Enzyme class EC 1.5.1.-: Oxidoreductases > Acting on the CH-NH group of donors > With NAD(+) or NADP(+) as acceptor

Members:

- EC 1.5.1.1: 1-piperideine-2-carboxylate/1-pyrroline-2-carboxylate reductase [NAD(P)H]. (1) L-pipecolate + NADP(+) = Delta(1)-piperideine-2-carboxylate + NADPH + H(+). (2) L-pipecolate + NAD(+) = Delta(1)-piperideine-2-carboxylate + NADH + H(+). (3) L-proline + NADP(+) = 1-pyrroline-2-carboxylate + NADPH + H(+). (4) L-proline + NAD(+) = 1-pyrroline-2-carboxylate + NADH + H(+)
- EC 1.5.1.2: pyrroline-5-carboxylate reductase. (1) L-proline + NAD(+) = (S)-1-pyrroline-5-carboxylate + NADH + 2 H(+). (2) L-proline + NADP(+) = (S)-1-pyrroline-5-carboxylate + NADPH + 2 H(+)
- EC 1.5.1.3: dihydrofolate reductase. (6S)-5,6,7,8-tetrahydrofolate + NADP(+) = 7,8-dihydrofolate + NADPH + H(+)
- EC 1.5.1.4: Transferred entry: 1.5.1.3 (dihydrofolate reductase)
- EC 1.5.1.5: methylenetetrahydrofolate dehydrogenase (NADP(+)). (6R)-5,10-methylene-5,6,7,8-tetrahydrofolate + NADP(+) = (6R)-5,10-methenyltetrahydrofolate + NADPH
- EC 1.5.1.6: formyltetrahydrofolate dehydrogenase. (6R)-10-formyltetrahydrofolate + NADP(+) + H2O = (6S)-5,6,7,8-tetrahydrofolate + CO2 + NADPH + H(+)
- EC 1.5.1.7: saccharopine dehydrogenase (NAD(+), L-lysine-forming). L-saccharopine + NAD(+) + H2O = L-lysine + 2-oxoglutarate + NADH + H(+)
- EC 1.5.1.8: saccharopine dehydrogenase (NADP(+), L-lysine-forming). L-saccharopine + NADP(+) + H2O = L-lysine + 2-oxoglutarate + NADPH + H(+)
- EC 1.5.1.9: saccharopine dehydrogenase (NAD(+), L-glutamate-forming). L-saccharopine + NAD(+) + H2O = (S)-2-amino-6-oxohexanoate + L-glutamate + NADH + H(+)
- EC 1.5.1.10: saccharopine dehydrogenase (NADP(+), L-glutamate-forming). L-saccharopine + NADP(+) + H2O = (S)-2-amino-6-oxohexanoate + L-glutamate + NADPH + H(+)
- EC 1.5.1.11: D-octopine dehydrogenase. D-octopine + NAD(+) + H2O = L-arginine + pyruvate + NADH + H(+)
- EC 1.5.1.12: Transferred entry: 1.2.1.88 (L-glutamate gamma-semialdehyde dehydrogenase)
- EC 1.5.1.13: Transferred entry: 1.17.1.5 (nicotinate dehydrogenase)
- EC 1.5.1.14: Transferred entry: 1.5.1.21 (1-piperideine-2-carboxylate/1-pyrroline-2-carboxylate reductase (NADPH))
- EC 1.5.1.15: methylenetetrahydrofolate dehydrogenase (NAD(+)). (6R)-5,10-methylene-5,6,7,8-tetrahydrofolate + NAD(+) = (6R)-5,10-methenyltetrahydrofolate + NADH
- EC 1.5.1.16: D-lysopine dehydrogenase. D-lysopine + NADP(+) + H2O = L-lysine + pyruvate + NADPH + H(+)
- EC 1.5.1.17: alanopine dehydrogenase. 2,2'-iminodipropanoate + NAD(+) + H2O = L-alanine + pyruvate + NADH + H(+)
- EC 1.5.1.18: (-)-ephedrine dehydrogenase. (1R,2S)-ephedrine + NAD(+) = (R)-2-methylimino-1-phenylpropan-1-ol + NADH + 2 H(+)
- EC 1.5.1.19: D-nopaline dehydrogenase. D-nopaline + NADP(+) + H2O = L-arginine + 2-oxoglutarate + NADPH + H(+)
- EC 1.5.1.20: methylenetetrahydrofolate reductase [NAD(P)H]. (1) (6S)-5-methyl-5,6,7,8-tetrahydrofolate + NADP(+) = (6R)-5,10-methylene-5,6,7,8-tetrahydrofolate + NADPH + H(+). (2) (6S)-5-methyl-5,6,7,8-tetrahydrofolate + NAD(+) = (6R)-5,10-methylene-5,6,7,8-tetrahydrofolate + NADH + H(+)
- EC 1.5.1.21: 1-piperideine-2-carboxylate/1-pyrroline-2-carboxylate reductase (NADPH). (1) L-pipecolate + NADP(+) = Delta(1)-piperideine-2-carboxylate + NADPH + H(+). (2) L-proline + NADP(+) = 1-pyrroline-2-carboxylate + NADPH + H(+)
- EC 1.5.1.22: strombine dehydrogenase. N-(carboxymethyl)-D-alanine + NAD(+) + H2O = glycine + pyruvate + NADH + H(+)
- EC 1.5.1.23: tauropine dehydrogenase. tauropine + NAD(+) + H2O = taurine + pyruvate + NADH + H(+)
- EC 1.5.1.24: N(5)-(carboxyethyl)ornithine synthase. N(5)-[1(S)-1-carboxyethyl]-L-ornithine + NADP(+) + H2O = L-ornithine + pyruvate + NADPH + H(+)
- EC 1.5.1.25: thiomorpholine-carboxylate dehydrogenase. (1) (3R)-1,4-thiomorpholine-3-carboxylate + NADP(+) = 3,4-dehydrothiomorpholine-3-carboxylate + NADPH + 2 H(+). (2) (3R)-1,4-thiomorpholine-3-carboxylate + NAD(+) = 3,4-dehydrothiomorpholine-3-carboxylate + NADH + 2 H(+)
- EC 1.5.1.26: beta-alanopine dehydrogenase. (R)-beta-alanopine + NAD(+) + H2O = beta-alanine + pyruvate + NADH + H(+)
- EC 1.5.1.27: 1,2-dehydroreticulinium reductase (NADPH). (R)-reticuline + NADP(+) = 1,2-dehydroreticuline + NADPH + H(+)
- EC 1.5.1.28: opine dehydrogenase. (2S)-2-[(R)-1-carboxyethylamino]pentanoate + NAD(+) + H2O = L-2-aminopentanoate + pyruvate + NADH + H(+)
- EC 1.5.1.29: Transferred entry: 1.5.1.38 (FMN reductase (NADPH)), 1.5.1.39 (FMN reductase [NAD(P)H]) and 1.5.1.41 (riboflavin reductase [NAD(P)H])
- EC 1.5.1.30: flavin reductase (NADPH). reduced riboflavin + NADP(+) = riboflavin + NADPH + 2 H(+)
- EC 1.5.1.31: berberine reductase. (R)-canadine + 2 NADP(+) = berberine + 2 NADPH + H(+)
- EC 1.5.1.32: vomilenine reductase. (2R)-1,2-dihydrovomilenine + NADP(+) = vomilenine + NADPH + H(+)
- EC 1.5.1.33: pteridine reductase. (6R)-L-erythro-5,6,7,8-tetrahydrobiopterin + 2 NADP(+) = L-erythro-biopterin + 2 NADPH + 2 H(+)
- EC 1.5.1.34: 6,7-dihydropteridine reductase. (1) 5,6,7,8-tetrahydropteridine + NADP(+) = 6,7-dihydropteridine + NADPH + H(+). (2) 5,6,7,8-tetrahydropteridine + NAD(+) = 6,7-dihydropteridine + NADH + H(+)
- EC 1.5.1.35: Transferred entry: 1.2.1.19 (aminobutyraldehyde dehydrogenase)
- EC 1.5.1.36: flavin reductase (NADH). a reduced flavin + NAD(+) = an oxidized flavin + NADH + 2 H(+)
- EC 1.5.1.37: FAD reductase (NADH). FADH2 + NAD(+) = FAD + NADH + 2 H(+)
- EC 1.5.1.38: FMN reductase (NADPH). FMNH2 + NADP(+) = FMN + NADPH + 2 H(+)
- EC 1.5.1.39: FMN reductase [NAD(P)H]. (1) FMNH2 + NADP(+) = FMN + NADPH + 2 H(+). (2) FMNH2 + NAD(+) = FMN + NADH + 2 H(+)
- EC 1.5.1.40: 8-hydroxy-5-deazaflavin:NADPH oxidoreductase. reduced coenzyme F420-(gamma-L-Glu)(n) + NADP(+) = oxidized coenzyme F420-(gamma-L-Glu)(n) + NADPH + 2 H(+)
- EC 1.5.1.41: riboflavin reductase [NAD(P)H]. (1) reduced riboflavin + NAD(+) = riboflavin + NADH + 2 H(+). (2) reduced riboflavin + NADP(+) = riboflavin + NADPH + 2 H(+)
- EC 1.5.1.42: FMN reductase (NADH). FMNH2 + NAD(+) = FMN + NADH + 2 H(+)
- EC 1.5.1.43: carboxynorspermidine synthase. (1) carboxynorspermidine + NADP(+) + H2O = L-aspartate 4-semialdehyde + propane-1,3-diamine + NADPH + H(+). (2) carboxyspermidine + NADP(+) + H2O = L-aspartate 4-semialdehyde + putrescine + NADPH + H(+)
- EC 1.5.1.44: festuclavine dehydrogenase. festuclavine + NAD(+) = 6,8-dimethyl-6,7-didehydroergoline + NADH + H(+)
- EC 1.5.1.45: FAD reductase [NAD(P)H]. (1) FADH2 + NAD(+) = FAD + NADH + 2 H(+). (2) FADH2 + NADP(+) = FAD + NADPH + 2 H(+)
- EC 1.5.1.46: agroclavine dehydrogenase. agroclavine + NADP(+) = didehydroagroclavine + NADPH + H(+)
- EC 1.5.1.47: dihydromethanopterin reductase [NAD(P)(+)]. (1) 5,6,7,8-tetrahydromethanopterin + NADP(+) = 7,8-dihydromethanopterin + NADPH + H(+). (2) 5,6,7,8-tetrahydromethanopterin + NAD(+) = 7,8-dihydromethanopterin + NADH + H(+)
- EC 1.5.1.48: 2-methyl-1-pyrroline reductase. (R)-2-methylpyrrolidine + NADP(+) = 2-methyl-1-pyrroline + NADPH + H(+)
- EC 1.5.1.49: 1-pyrroline-2-carboxylate reductase [NAD(P)H]. (1) L-proline + NADP(+) = 1-pyrroline-2-carboxylate + NADPH + H(+). (2) L-proline + NAD(+) = 1-pyrroline-2-carboxylate + NADH + H(+)
- EC 1.5.1.50: dihydromonapterin reductase. 7,8-dihydromonapterin + NADPH + H(+) = 5,6,7,8-tetrahydromonapterin + NADP(+)
- EC 1.5.1.51: N-[(2S)-2-amino-2-carboxyethyl]-L-glutamate dehydrogenase. N-[(2S)-2-amino-2-carboxyethyl]-L-glutamate + NAD(+) + H2O = (S)-2,3-diaminopropanoate + 2-oxoglutarate + NADH + H(+)
- EC 1.5.1.52: staphylopine dehydrogenase. staphylopine + NADP(+) + H2O = (2S)-2-amino-4-{[(1R)-1-carboxy-2-(1H-imidazol-4-yl)ethyl]amino}butanoate + pyruvate + NADPH + H(+)
- EC 1.5.1.53: methylenetetrahydrofolate reductase (NADPH). (6S)-5-methyl-5,6,7,8-tetrahydrofolate + NADP(+) = (6R)-5,10-methylene-5,6,7,8-tetrahydrofolate + NADPH + H(+)
- EC 1.5.1.54: methylenetetrahydrofolate reductase (NADH). (6S)-5-methyl-5,6,7,8-tetrahydrofolate + NAD(+) = (6R)-5,10-methylene-5,6,7,8-tetrahydrofolate + NADH + H(+)
- EC 1.5.1.55: carboxyaminopropylagmatine dehydrogenase. N(1)-[(S)-3-amino-3-carboxypropyl]agmatine + NADP(+) + H2O = L-aspartate 4-semialdehyde + agmatine + NADPH + H(+)
- EC 1.5.1.56: 3,17-didehydrostemmadenine reductase. 17-dehydrostemmadenine + NADP(+) = 3,17-didehydrostemmadenine + NADPH
- EC 1.5.1.57: 18-hydroxynorfluorocurarine reductase. 17,18-epoxy-17-hydroxycur-19-ene + NADP(+) = 18-hydroxynorfluorocurarine + NADPH + H(+)
